11 reactions in ModelSEED biochemistry, ordered through shared intermediates.

1. 2-phospho-D-glycerate hydro-lyase (phosphoenolpyruvate-forming) (rxn00459): 2-Phospho-D-glycerate <=> H2O + Phosphoenolpyruvate. EC 4.2.1.11; dG'0 -0.8 +/- 0.3 kcal/mol (openTECR)
2. ATP:pyruvate 2-O-phosphotransferase (rxn00148): ATP + Pyruvate <=> ADP + Phosphoenolpyruvate + H+. EC 2.7.1.40; dG'0 4.7 +/- 1.1 kcal/mol (openTECR)
3. 2-Phospho-D-glycerate 2,3-phosphomutase (rxn01106): 2-Phospho-D-glycerate <=> 3-Phosphoglycerate. EC 5.4.2.1, 5.4.2.11, 5.4.2.12; dG'0 -1.4 +/- 0.2 kcal/mol (openTECR)
4. ATP:3-phospho-D-glycerate 1-phosphotransferase (rxn01100): ATP + 3-Phosphoglycerate <=> ADP + 1,3-Bisphospho-D-glycerate. EC 2.7.2.3; dG'0 4.9 +/- 0.3 kcal/mol (openTECR)
5. D-glyceraldehyde-3-phosphate:NAD+ oxidoreductase (phosphorylating) (rxn00781): NAD + Phosphate + Glyceraldehyde3-phosphate <=> NADH + H+ + 1,3-Bisphospho-D-glycerate. EC 1.2.1.12, 1.2.1.59; dG'0 0.5 +/- 0.6 kcal/mol (openTECR)
6. diphosphate:beta-D-fructose-6-phosphate 1-phosphotransferase (rxn15298): PPi + beta-D-Fructose 6-phosphate <=> Phosphate + H+ + beta-D-Fructose 1,6-bisphosphate. EC 2.7.1.90; dG'0 3.0 +/- 0.0 kcal/mol (openTECR)
7. beta-D-fructose-1,6-bisphosphate D-glyceraldehyde-3-phosphate-lyase (glycerone-phosphate-forming) (rxn15116): beta-D-Fructose 1,6-bisphosphate <=> Glycerone-phosphate + Glyceraldehyde3-phosphate. EC 4.1.2.13; dG'0 5.6 +/- 0.5 kcal/mol (openTECR)
8. D-glyceraldehyde-3-phosphate aldose-ketose-isomerase (rxn00747): Glyceraldehyde3-phosphate <=> Glycerone-phosphate. EC 5.3.1.1; dG'0 -1.9 +/- 0.1 kcal/mol (openTECR)
9. ATP:D-fructose-6-phosphate 1-phosphotransferase (rxn15493): ATP + beta-D-Fructose 6-phosphate <=> ADP + H+ + beta-D-Fructose 1,6-bisphosphate. EC 2.7.1.11; dG'0 -4.7 +/- 0.7 kcal/mol (openTECR)
10. unnamed reaction (rxn47178): ADP + H+ => ATP + Pyruvate. dG'0 -293.0 +/- 1.5 kcal/mol (dGPredictor)
11. D-glyceraldehyde 3-phosphate:NADP+ oxidoreductase (rxn00779): H2O + NADP + Glyceraldehyde3-phosphate => NADPH + 2 H+ + 3-Phosphoglycerate. EC 1.2.1.9; dG'0 -11.7 +/- 1.5 kcal/mol (dGPredictor)

The MetaCyc pathway above is glycolysis IV (plant cytosol).
Classes: Generation of Precursor Metabolite and Energy
Contained in: Glycolysis; superpathway of cytosolic glycolysis (plants), pyruvate dehydrogenase and TCA cycle